# CETP, cholesteryl ester transfer protein, plasma (Homo sapiens)

Lipid-related gene in the LIPID MAPS Proteome Database (LMP012380). Gene ID 1071. UniProt P11597, B4DMZ5.

Synonyms: BPIFF; HDLCQ10;
Map Location: 16q21
Summary: The protein encoded by this gene is found in plasma, where it is involved in the transfer of cholesteryl ester from high density lipoprotein (HDL) to other lipoproteins. Defects in this gene are a cause of hyperalphalipoproteinemia 1 (HALP1). Two transcript variants encoding different isoforms have been found for this gene. [provided by RefSeq, Oct 2013]
Disease: Hyperalphalipoproteinemia 1 (HALP1) [MIM:143470]: A condition characterized by high levels of high density lipoprotein (HDL) and increased HDL cholesterol levels. {ECO:0000269 PubMed:12091484, ECO:0000269 PubMed:2215607, ECO:0000269 PubMed:8408659}. Note=The disease is caused by mutations affecting the gene represented in this entry.
Function: Involved in the transfer of neutral lipids, including cholesteryl ester and triglyceride, among lipoprotein particles. Allows the net movement of cholesteryl ester from high density lipoproteins/HDL to triglyceride-rich very low density lipoproteins/VLDL, and the equimolar transport of triglyceride from VLDL to HDL (PubMed:3600759, PubMed:24293641). Regulates the reverse cholesterol transport, by which excess cholesterol is removed from peripheral tissues and returned to the liver for elimination (PubMed:17237796). {ECO:0000269 PubMed:24293641, ECO:0000303 PubMed:17237796, ECO:0000305 PubMed:3600759}.
Similarity: Belongs to the BPI/LBP/Plunc superfamily. BPI/LBP family
Subcellular Location: Secreted, extracellular space Note=Secreted in plasma
Tissue Specificity: Expressed by the liver and secreted in plasma.
Reactome pathways: HDL-mediated lipid transport; LDL-mediated lipid transport; Lipid digestion, mobilization, and transport; Lipoprotein metabolism; Metabolism; Metabolism of lipids and lipoproteins
GO function: cholesterol binding (IDA); cholesterol transporter activity (IDA); lipid binding (IDA); lipid transporter activity (IDA); phosphatidylcholine binding (IDA); phospholipid transporter activity (IDA); triglyceride binding (IDA)
GO process: cholesterol homeostasis (IMP); cholesterol metabolic process (IDA); cholesterol transport (IDA); high-density lipoprotein particle remodeling (IMP); lipid homeostasis (IDA); lipid transport (IDA); lipoprotein metabolic process (TAS); low-density lipoprotein particle remodeling (IDA); negative regulation of macrophage derived foam cell differentiation (IC); phosphatidylcholine metabolic process (IDA); phospholipid homeostasis (IDA); phospholipid transport (IDA); receptor-mediated endocytosis (TAS); regulation of cholesterol efflux (IMP); reverse cholesterol transport (IC); small molecule metabolic process (TAS); triglyceride homeostasis (IDA); triglyceride metabolic process (IDA); very-low-density lipoprotein particle remodeling (IDA)
GO component: extracellular region (TAS); extracellular space (IDA); extracellular vesicular exosome (IDA); high-density lipoprotein particle (IDA); vesicle (IDA)
Domains: Bactericidal permeability-increasing protein, alpha/beta domain; Cholesteryl ester transfer; Lipid-binding serum glycoprotein, C-terminal; Lipid-binding serum glycoprotein, N-terminal; Lipid-binding serum glycoprotein, conserved site